A KEGG reference pathway (all organisms) (part 1 of 2)

[Interactions and regulation]
  Sulfate/Thiosulfate is linked to the complex of cysA + cysW + cysU + cysP (relation type not given).
  Orthophosphate is linked to the complex of pstB + pstA + pstC + pstS (relation type not given).
  Molybdate/Tungstate is linked to the complex of wtpC + wtpB + wtpA (relation type not given).
  Tungstate is linked to the complex of tupC + tupB + tupA (relation type not given).
  HCO3- is linked to the complex of cmpD + cmpC + cmpB + cmpA (relation type not given).
  Nitrate/Nitrite/Cyanate is linked to the complex of nrtD + nrtC + nrtB + nrtA (relation type not given).
  L-Lysine/L-Arginine/L-Ornithine is linked to the complex of argT + hisQ + hisM + hisP (relation type not given).
  L-Glutamine is linked to the complex of glnQ + glnP + glnH (relation type not given).
  Orthophosphoric monoester is linked to the complex of phnC + phnE + phnD (relation type not given).
  L-Histidine is linked to the complex of hisP + hisQ + hisM + hisJ (relation type not given).
  Capsular polysaccharide is linked to the complex of kpsM + kpsT + kpsE (relation type not given).
  Lipopolysaccharide is linked to the complex of wzt + wzm (relation type not given).
  Teichoic acid is linked to the complex of tagH + tagG (relation type not given).
  Capsular polysaccharide is linked to the complex of vexD + vexC + vexB (relation type not given).
  Taurine is linked to the complex of tauB + tauC + tauA (relation type not given).
  Alkanesulfonate is linked to the complex of ssuB + ssuC + ssuA (relation type not given).
  4-Amino-5-hydroxymethyl-2-methylpyrimidine/N-Formyl-4-amino-5-aminomethyl-2-methylpyrimidine is linked to the complex of thiZ + thiX + thiY (relation type not given).
  Phthalate is linked to the complex of ophH + ophG + ophF (relation type not given).
  L-Aspartate/L-Glutamate/L-Glutamine is linked to the complex of peb1A + peb1B + peb1C (relation type not given).
  L-Arginine is linked to the complex of artP + artQ + artM + artI + artJ (relation type not given).
  L-Glutamate/L-Aspartate is linked to the complex of gltL + gltJ + gltK + gltI (relation type not given).
  Octopine/Nopaline is linked to the complex of occP + occQ + occM + occT (relation type not given).
  Lipo-oligosaccharide is linked to the complex of nodI + nodJ (relation type not given).
  Sodium cation is linked to the complex of natA + natB (relation type not given).
  Hemine is linked to the complex of hrtA + hrtB (relation type not given).
  Oleandomycin is linked to the complex of oleC4 + oleC5 (relation type not given).
  Bacitracin is linked to the complex of bcrA + bcrB (relation type not given).
  Spermidine/Putrescine is linked to the complex of potA + potB + potC + potD (relation type not given).
  Thiamine is linked to the complex of thiQ + thiP + thiB (relation type not given).
  Fe3+ is linked to the complex of afuC + afuB + afuA (relation type not given).
  Molybdate is linked to the complex of modF + modC + modB + modA (relation type not given).
  L-Cystine is linked to the complex of tcyC + tcyB + tcyA (relation type not given).
  L-Amino acid is linked to the complex of aapP + aapM + aapQ + aapJ (relation type not given).
  L-Glutamate is linked to the complex of gluA + gluD + gluC + gluB (relation type not given).
  L-Cystine is linked to the complex of tcyN + tcyM + tcyL + tcyK + tcyJ (relation type not given).
  Lipoprotein is linked to the complex of lolD + lolC_E_F (relation type not given).
  Bacitracin is linked to the complex of bceA + bceB (relation type not given).
  Mannopine is linked to the complex of attB + attA1 + attC + attA2 (relation type not given).
  Putrescine is linked to the complex of potI + potG + potF + potH (relation type not given).
  2-Aminoethylphosphonate is linked to the complex of phnV + phnT + phnS + phnU (relation type not given).
  L-Arginine/L-Ornithine is linked to the complex of aotP + aotQ + aotM + aotJ (relation type not given).
  L-Arginine/L-Lysine/L-Histidine is linked to the complex of bgtA + bgtB (relation type not given).
  L-Arginine/L-Lysine/L-Histidine is linked to the complex of artP + artQ + artR (relation type not given).
  S-Methyl-L-cysteine is linked to the complex of yxeO + yxeN + yxeM (relation type not given).
  Lipopolysaccharide is linked to the complex of lptB + lptG + lptF (relation type not given).
  Ciprofloxacin/Norfloxacin/Moxifloxacin is linked to the complex of fluoroquinolone transport system ATP-binding protein + fluoroquinolone transport system permease protein (relation type not given).
  Heme is linked to the complex of ccmA + ccmB + ccmC (relation type not given).
  Maltose/Maltodextrin is linked to the complex of malK/msmX + malG + malF + malE (relation type not given).
  Betaine/Choline/L-Proline is linked to the complex of proV + proW + proX (relation type not given).
  Betaine/Choline/L-Proline is linked to the complex of opuA + opuBD + opuC (relation type not given).
  Galactose oligosaccharide/Cyclomaltodextrin/Maltodextrin is linked to the complex of malK/msmX + ganQ + ganP + cycB (relation type not given).
  L-Lysine is linked to the complex of lysY + lysX2 + lysX1 (relation type not given).
  Hydroxyproline is linked to the complex of lhpP + lhpM + lhpO + lhpN (relation type not given).
  L-Lysine/L-Arginine/L-Ornithine is linked to the complex of putative lysine/arginine/ornithine/histidine/octopine transport system permease protein + putative lysine/arginine/ornithine/histidine/octopine transport system ATP-binding protein + putative lysine/arginine/ornithine/histidine/octopine transport system substrate-binding protein (relation type not given).
  L-Valine/L-Leucine/L-Isoleucine is linked to the complex of livF + livG + livM + livH + livK (relation type not given).
  Bacitracin is linked to the complex of braD + braE (relation type not given).
  Colistin sulfate/Polymyxin B is linked to the complex of vraF + vraG (relation type not given).
  Melibiose/Raffinose/Isomaltotriose is linked to the complex of msmX + msmG + msmF + msmE (relation type not given).
  Lactose/L-Arabinose is linked to the complex of lacK + lacG + lacF + lacE (relation type not given).
  Mannitol/D-Sorbitol is linked to the complex of malK/msmX + smoG + smoF + smoE (relation type not given).
  D-Methionine is linked to the complex of metN + metI + metQ (relation type not given).
  Glycine/L-Alanine/L-Glutamine is linked to the complex of natE + natA + natD + natC + natB (relation type not given).
  Urea is linked to the complex of urtE + urtD + urtC + urtB + urtA (relation type not given).
  Sucrose/Maltose/alpha,alpha-Trehalose is linked to the complex of aglE + aglK/msmX + aglG + aglF (relation type not given).
  Pectate/D-Galacturonate is linked to the complex of togA + togN + togM + togB (relation type not given).
  Digalacturonate is linked to the complex of aguG + aguF + aguE (relation type not given).
  Aldotetraouronic acid is linked to the complex of lplC + lplB + lplA (relation type not given).
  Oligopeptide is linked to the complex of oppF + oppD + oppC + oppB + oppA (relation type not given).
  Dipeptide/Heme/5-Aminolevulinate is linked to the complex of dppF + dppD + dppC + dppB + dppA (relation type not given).
  Dipeptide is linked to the complex of dppD + dppC + dppB1 + dppE (relation type not given).
  alpha,alpha-Trehalose/Maltose is linked to the complex of malK + thuG + thuF + thuE (relation type not given).
  N-Acetyl-D-glucosamine is linked to the complex of ngcG + ngcF + ngcE (relation type not given).
  alpha,alpha-Trehalose is linked to the complex of treV + treU + treT + treS (relation type not given).
  DEFB1 is linked to the complex of sapF + sapD + sapC + sapB + sapA (relation type not given).
  Glutathione is linked to the complex of gsiA + gsiD + gsiC + gsiB (relation type not given).
  Nickel(2+) is linked to the complex of nikE + nikD + nikC + nikB + nikA (relation type not given).
  Cellobiose is linked to the complex of msmX + cebG + cebF + cebE (relation type not given).
  Chitobiose is linked to the complex of chiG + chiF + chiE (relation type not given).
  alpha-1,5-L-Arabinobiose/alpha-1,5-L-Arabinotriose/alpha-1,5-L-Arabinotetraose is linked to the complex of msmX + araQ + araP + araN (relation type not given).
  Chitobiose is linked to the complex of dasC + dasB + dasA + msmX (relation type not given).
  Fe(III)dicitrate is linked to the complex of fecB + fecC + fecE + fecD (relation type not given).
  Xylobiose is linked to the complex of bxlG + bxlF + bxlE (relation type not given).
  Phospholipid is linked to the complex of mlaF + mlaE + mlaC + mlaD + mlaB (relation type not given).
  Vitamin B12 is linked to the complex of btuD + btuC + btuF (relation type not given).
  Manganese is linked to the complex of mntA + mntB + mntC (relation type not given).
  Manganese is linked to the complex of mntA + mntB + mntC (relation type not given).
  Coelichelin/Fe-enterobactin is linked to the complex of fepB/desE/fagD + fepD + fepC + fepG (relation type not given).
  Fe(III)hydroxamate is linked to the complex of fhuD + fhuB + fhuC (relation type not given).
  D-Glucose/L-Arabinose is linked to the complex of glcV + glcU + glcT + glcS (relation type not given).
  D-Glucose/D-Mannose is linked to the complex of msmX + gtsC + gtsB + gtsA (relation type not given).
  Adenosine/Inosine/Uridine is linked to the complex of bmpA + nupC + nupA + nupB (relation type not given).
  Zinc cation is linked to the complex of znuC + znuB + znuA (relation type not given).
  Fe2+/Manganese is linked to the complex of sitB + sitD + sitC + sitA (relation type not given).
  Fe2+/Fe3+/Copper is linked to the complex of mtsB + mtsC + mtsA (relation type not given).
  Zinc cation/Manganese/Fe2+ is linked to the complex of troB + troD + troC + troA (relation type not given).
  Manganese/Zinc cation is linked to the complex of psaB + psaC + psaA (relation type not given).
  L-Arabinose is linked to the complex of araG + araH + araF (relation type not given).
  Methyl beta-D-galactoside is linked to the complex of mglA + mglC + mglB (relation type not given).
  D-Xylose is linked to the complex of xylG + xylH + xylF (relation type not given).
  AI-2/D-Ribose/D-Xylose is linked to the complex of rbsA + rbsC + rbsB (relation type not given).
  D-Galactofuranose is linked to the complex of ytfQ + ytfR + ytfT (relation type not given).
  Cobalt ion is linked to the complex of cbiQ + cbiM + cbiO + cbiN (relation type not given).
  Nickel is linked to the complex of cbiQ + cbiM + cbiO + cbiK (relation type not given).
  Biotin is linked to the complex of bioN + bioM + bioY (relation type not given).
  D-Allose is linked to the complex of alsA + alsC + alsB (relation type not given).
  D-Fructose is linked to the complex of frcA + frcC + frcB (relation type not given).
  D-Rhamnose is linked to the complex of rhaT + rhaQ + rhaP + rhaS (relation type not given).
  Erythritol is linked to the complex of eryE + eryF + eryG (relation type not given).
  Xylitol is linked to the complex of xltA + xltB + xltC (relation type not given).
  AI-2 is linked to the complex of lsrA + lsrD + lsrC + lsrB (relation type not given).
  Biotin is linked to the complex of ecfT + ecfA1 + bioY + ecfA2 (relation type not given).
  Riboflavin is linked to the complex of rfuA + rfuC + rfuB + rfuD (relation type not given).
  sn-Glycerol 3-phosphate is linked to the complex of ugpC + ugpE + ugpA + ugpB (relation type not given).
  myo-Inositol is linked to the complex of iatA/inositol transport system ATP-binding protein + iatP/inositol transport system permease protein + ibpA/inositol transport system substrate-binding protein (relation type not given).
  Inositol 1-phosphate is linked to the complex of inoK + inoG + inoF + inoE (relation type not given).
  Glycerol is linked to the complex of glpS + glpQ + glpP + glpV + glpT (relation type not given).

[Orthologs on the map]
  branched-chain amino acid transport system ATP-binding protein (livG, K01995): E. coli livG
  branched-chain amino acid transport system ATP-binding protein (livF, K01996): E. coli livF
  branched-chain amino acid transport system permease protein (livH, K01997): E. coli livH
  branched-chain amino acid transport system permease protein (livM, K01998): E. coli livM
  branched-chain amino acid transport system substrate-binding protein (livK, K01999): E. coli livK, livJ
  glycine betaine/proline transport system ATP-binding protein (proV, K02000) [EC 7.6.2.9]: E. coli proV
  glycine betaine/proline transport system permease protein (proW, K02001): E. coli proW
  glycine betaine/proline transport system substrate-binding protein (proX, K02002): E. coli proX
  cobalt/nickel transport system ATP-binding protein (cbiO, K02006)
  cobalt/nickel transport system permease protein (cbiM, K02007)
  cobalt/nickel transport system permease protein (cbiQ, K02008)
  cobalt/nickel transport protein (cbiN, K02009)
  iron(III) transport system ATP-binding protein (afuC, fbpC, K02010) [EC 7.2.2.7]: E. coli afuC
  iron(III) transport system permease protein (afuB, fbpB, K02011)
  iron(III) transport system substrate-binding protein (afuA, fbpA, K02012)
  molybdate transport system ATP-binding protein (modC, K02017) [EC 7.3.2.5]: E. coli modC
  molybdate transport system permease protein (modB, K02018): E. coli modB
  molybdate transport system substrate-binding protein (modA, K02020): E. coli modA
  phosphate transport system ATP-binding protein (pstB, K02036) [EC 7.3.2.1]: E. coli pstB
  phosphate transport system permease protein (pstC, K02037): E. coli pstC
  phosphate transport system permease protein (pstA, K02038): E. coli pstA
  phosphate transport system substrate-binding protein (pstS, K02040): E. coli pstS
  phosphonate transport system ATP-binding protein (phnC, K02041) [EC 7.3.2.2]: E. coli phnC
  phosphonate transport system permease protein (phnE, K02042)
  phosphonate transport system substrate-binding protein (phnD, K02044): E. coli phnD
  sulfate/thiosulfate transport system ATP-binding protein (cysA, K02045) [EC 7.3.2.3]: E. coli cysA
  sulfate/thiosulfate transport system permease protein (cysU, K02046): E. coli cysU
  sulfate/thiosulfate transport system permease protein (cysW, K02047): E. coli cysW
  sulfate/thiosulfate transport system substrate-binding protein (cysP, K02048): E. coli cysP
  thiamine transport system ATP-binding protein (thiQ, K02062) [EC 7.6.2.15]: E. coli thiQ
  thiamine transport system permease protein (thiP, K02063): E. coli thiP
  thiamine transport system substrate-binding protein (thiB, tbpA, K02064): E. coli thiB
  phospholipid/cholesterol/gamma-HCH transport system ATP-binding protein (mlaF, linL, K02065): E. coli mlaF
  phospholipid/cholesterol/gamma-HCH transport system permease protein (mlaE, linK, K02066): E. coli mlaE
  phospholipid/cholesterol/gamma-HCH transport system substrate-binding protein (mlaD, linM, K02067): E. coli mlaD
  D-methionine transport system ATP-binding protein (metN, K02071): E. coli metN
  D-methionine transport system permease protein (metI, K02072): E. coli metI
  D-methionine transport system substrate-binding protein (metQ, K02073): E. coli metQ, nlpA
  heme exporter protein A (ccmA, K02193) [EC 7.6.2.5]: E. coli ccmA
  heme exporter protein B (ccmB, K02194): E. coli ccmB
  heme exporter protein C (ccmC, K02195): E. coli ccmC
  heme exporter protein D (ccmD, K02196): E. coli ccmD
  L-cystine transport system substrate-binding protein (tcyA, tcyJ, K02424): E. coli tcyJ
  vitamin B12/bleomycin/antimicrobial peptide transport system ATP-binding/permease protein (bacA, bclA, K02471): E. coli yddA
  biotin transport system substrate-specific component (bioY, K03523)
  cystic fibrosis transmembrane conductance regulator (CFTR, ABCC7, K05031) [EC 5.6.1.6]: human CFTR
  ATP-binding cassette subfamily C (CFTR/MRP) member 8 (ABCC8, SUR1, K05032): human ABCC8
  ATP-binding cassette subfamily C (CFTR/MRP) member 9 (ABCC9, SUR2, K05033): human ABCC9
  ATP-binding cassette, subfamily A (ABC1), member 1 (ABCA1, K05641): human ABCA1
  ATP-binding cassette, subfamily A (ABC1), member 2 (ABCA2, K05642): human ABCA2
  ATP-binding cassette, subfamily A (ABC1), member 3 (ABCA3, K05643): human ABCA3
  ATP-binding cassette, subfamily A (ABC1), member 4 (ABCA4, K05644): human ABCA4
  ATP-binding cassette, subfamily A (ABC1), member 7 (ABCA7, K05645): human ABCA7
  ATP-binding cassette, subfamily A (ABC1), member 12 (ABCA12, K05646): human ABCA12
  ATP binding cassette, subfamily A (ABC1), member 13 (ABCA13, K05647): human ABCA13
  ATP-binding cassette, subfamily A (ABC1), member 5 (ABCA5, K05648): human ABCA5
  ATP-binding cassette, subfamily A (ABC1), member 6 (ABCA6, K05649): human ABCA6
  ATP-binding cassette, subfamily A (ABC1), member 8 (ABCA8, K05650): human ABCA8
  ATP-binding cassette, subfamily A (ABC1), member 9 (ABCA9, K05651): human ABCA9
  ATP-binding cassette, subfamily A (ABC1), member 10 (ABCA10, K05652): human ABCA10
  ATP-binding cassette, subfamily B (MDR/TAP), member 2 (ABCB2, TAP1, K05653) [EC 7.4.2.14]: human TAP1
  ATP-binding cassette, subfamily B (MDR/TAP), member 3 (ABCB3, TAP2, K05654) [EC 7.4.2.14]: human TAP2
  ATP-binding cassette, subfamily B (MDR/TAP), member 8 (ABCB8, K05655): human ABCB8
  ATP-binding cassette, subfamily B (MDR/TAP), member 9 (ABCB9, TAPL, K05656): human ABCB9
  ATP-binding cassette, subfamily B (MDR/TAP), member 10 (ABCB10, K05657): human ABCB10; budding yeast MDL1, MDL2
  ATP-binding cassette, subfamily B (MDR/TAP), member 1 (ABCB1, CD243, K05658) [EC 7.6.2.2]: human ABCB1; budding yeast STE6
  ATP-binding cassette, subfamily B (MDR/TAP), member 4 (ABCB4, K05659) [EC 7.6.2.2]: human ABCB4
  ATP-binding cassette, subfamily B (MDR/TAP), member 5 (ABCB5, K05660): human ABCB5
  ATP-binding cassette, subfamily B (MDR/TAP), member 6 (ABCB6, K05661): human ABCB6
  ATP-binding cassette, subfamily B (MDR/TAP), member 7 (ABCB7, ATM, K05662): human ABCB7; budding yeast ATM1
  ATP-binding cassette, subfamily B (MDR/TAP), member 11 (ABCB11, K05664): human ABCB11
  ATP-binding cassette, subfamily C (CFTR/MRP), member 1 (ABCC1, K05665) [EC 7.6.2.3]: human ABCC1; budding yeast YCF1, YOR1, BPT1
  ATP-binding cassette, subfamily C (CFTR/MRP), member 2 (ABCC2, K05666): human ABCC2
  ATP-binding cassette, subfamily C (CFTR/MRP), member 3 (ABCC3, K05667): human ABCC3
  ATP-binding cassette, subfamily C (CFTR/MRP), member 5 (ABCC5, K05668): human ABCC5
  ATP-binding cassette, subfamily C (CFTR/MRP), member 6 (ABCC6, K05669): human ABCC6
  ATP-binding cassette, subfamily C (CFTR/MRP), member 13 (ABCC13, K05670)
  ATP-binding cassette, subfamily C (CFTR/MRP), member 11 (ABCC11, K05671): human ABCC11
  ATP-binding cassette, subfamily C (CFTR/MRP), member 12 (ABCC12, K05672): human ABCC12
  ATP-binding cassette, subfamily C (CFTR/MRP), member 4 (ABCC4, K05673): human ABCC4
  ATP-binding cassette, subfamily C (CFTR/MRP), member 10 (ABCC10, K05674): human ABCC10
  ATP-binding cassette, subfamily D (ALD), member 1 (ABCD1, ALD, K05675) [EC 7.6.2.4]: human ABCD1
  ATP-binding cassette, subfamily D (ALD), member 2 (ABCD2, ALDL1, K05676) [EC 7.6.2.4]: human ABCD2
  ATP-binding cassette, subfamily D (ALD), member 3 (ABCD3, PMP70, K05677) [EC 7.6.2.4]: human ABCD3
  ATP-binding cassette, subfamily D (ALD), member 4 (ABCD4, PXMP1L, K05678) [EC 7.6.2.8]: human ABCD4
  ATP-binding cassette, subfamily G (WHITE), member 1 (ABCG1, K05679): human ABCG1
  ATP-binding cassette, subfamily G (WHITE), member 4 (ABCG4, K05680): human ABCG4
  ATP-binding cassette, subfamily G (WHITE), member 2 (ABCG2, CD338, K05681): human ABCG2; budding yeast ADP1
  ATP-binding cassette, subfamily G (WHITE), member 3 (ABCG3, Mxr2, K05682)
  ATP-binding cassette, subfamily G (WHITE), member 5 (sterolin 1) (ABCG5, K05683): human ABCG5
  ATP-binding cassette, subfamily G (WHITE), member 8 (sterolin 2) (ABCG8, K05684): human ABCG8
  macrolide transport system ATP-binding/permease protein (macB, K05685) [EC 7.6.2.-]: E. coli macB
  tungstate transport system substrate-binding protein (tupA, vupA, K05772)
  tungstate transport system permease protein (tupB, vupB, K05773)
  molybdate transport system ATP-binding protein (modF, K05776): E. coli modF
  sn-glycerol 3-phosphate transport system substrate-binding protein (ugpB, K05813): E. coli ugpB
  sn-glycerol 3-phosphate transport system permease protein (ugpA, K05814): E. coli ugpA
  sn-glycerol 3-phosphate transport system permease protein (ugpE, K05815): E. coli ugpE
  sn-glycerol 3-phosphate transport system ATP-binding protein (ugpC, K05816) [EC 7.6.2.10]: E. coli ugpC
  osmoprotectant transport system substrate-binding protein (opuC, K05845): E. coli osmF
  osmoprotectant transport system permease protein (opuBD, K05846): E. coli yehW, yehY
  osmoprotectant transport system ATP-binding protein (opuA, K05847) [EC 7.6.2.9]: E. coli yehX
  vitamin B12 transport system permease protein (btuC, K06073): E. coli btuC
  vitamin B12 transport system ATP-binding protein (btuD, K06074) [EC 7.6.2.8]: E. coli btuD
  multidrug/microcin transport system ATP-binding/permease protein (yojI, K06159): E. coli yojI
  putative pyoverdin transport system ATP-binding/permease protein (pvdE, K06160)
  putative syringomycin transport system ATP-binding/permease protein (syrD, K06161)
  D-ribose pyranase (rbsD, K06726) [EC 5.4.99.62]: E. coli rbsD
  tungstate transport system ATP-binding protein (tupC, vupC, K06857) [EC 7.3.2.6]
  vitamin B12 transport system substrate-binding protein (btuF, K06858): E. coli btuF
  lipopolysaccharide export system ATP-binding protein (lptB, K06861) [EC 7.5.2.5]: E. coli lptB
  lipopolysaccharide export system permease protein (lptF, K07091): E. coli lptF
  phospholipid transport system transporter-binding protein (mlaB, K07122): E. coli mlaB
  phospholipid transport system substrate-binding protein (mlaC, K07323): E. coli mlaC
  basic membrane protein A and related proteins (bmpA, bmpB, K07335)
  ATP-binding cassette, subfamily G (WHITE), member 2, PDR (PDR, CDR1, K08711): budding yeast PDR15, PDR5, PDR10
  ATP-binding cassette, subfamily G (WHITE), member 2, SNQ2 (SNQ2, K08712): budding yeast SNQ2, PDR11, PDR18, AUS1, PDR12
  capsular polysaccharide transport system permease protein (kpsM, K09688)
  capsular polysaccharide transport system ATP-binding protein (kpsT, K09689) [EC 7.6.2.12]
  homopolymeric O-antigen transport system permease protein (wzm, rfbA, K09690)
  homopolymeric O-antigen transport system ATP-binding protein (wzt, rfbB, K09691) [EC 7.5.2.14]
  teichoic acid transport system permease protein (tagG, K09692)
  teichoic acid transport system ATP-binding protein (tagH, K09693) [EC 7.5.2.4]
  lipooligosaccharide transport system permease protein (nodJ, K09694)
  lipooligosaccharide transport system ATP-binding protein (nodI, K09695)
  sodium transport system permease protein (natB, K09696)
  sodium transport system ATP-binding protein (natA, K09697) [EC 7.2.2.4]
  lipoprotein-releasing system permease protein (lolC_E_F, K09808): E. coli lolC, lolE
  lipoprotein-releasing system ATP-binding protein (lolD, K09810) [EC 7.6.2.-]: E. coli lolD
  cell division transport system permease protein (ftsX, K09811): E. coli ftsX
  cell division transport system ATP-binding protein (ftsE, K09812): E. coli ftsE
  hemin transport system permease protein (hrtB, K09813)
  hemin transport system ATP-binding protein (hrtA, K09814) [EC 7.6.2.-]
  zinc transport system substrate-binding protein (znuA, K09815): E. coli znuA
  zinc transport system permease protein (znuB, K09816): E. coli znuB
  zinc transport system ATP-binding protein (znuC, K09817) [EC 7.2.2.20]: E. coli znuC
  general L-amino acid transport system substrate-binding protein (aapJ, bztA, K09969)
  general L-amino acid transport system permease protein (aapQ, bztB, K09970): E. coli yhdX
  general L-amino acid transport system permease protein (aapM, bztC, K09971): E. coli yhdY
  general L-amino acid transport system ATP-binding protein (aapP, bztD, K09972) [EC 7.4.2.1]: E. coli yhdZ
  arginine transport system substrate-binding protein (artJ, K09996): E. coli artJ
  arginine transport system substrate-binding protein (artI, K09997): E. coli artI
  arginine transport system permease protein (artM, K09998): E. coli artM
  arginine transport system permease protein (artQ, K09999): E. coli artQ
  arginine transport system ATP-binding protein (artP, K10000) [EC 7.4.2.1]: E. coli artP
  glutamate/aspartate transport system substrate-binding protein (gltI, aatJ, K10001): E. coli gltI
  glutamate/aspartate transport system permease protein (gltK, aatM, K10002): E. coli gltK
  glutamate/aspartate transport system permease protein (gltJ, aatQ, K10003): E. coli gltJ
  glutamate/aspartate transport system ATP-binding protein (gltL, aatP, K10004) [EC 7.4.2.1]: E. coli gltL
  glutamate transport system substrate-binding protein (gluB, K10005)
  glutamate transport system permease protein (gluC, K10006)
  glutamate transport system permease protein (gluD, K10007)
  glutamate transport system ATP-binding protein (gluA, K10008) [EC 7.4.2.1]
  L-cystine transport system permease protein (tcyB, tcyL, K10009): E. coli tcyL
  L-cystine transport system ATP-binding protein (tcyC, tcyN, K10010) [EC 7.4.2.1]: E. coli tcyN
  lysine/arginine/ornithine transport system substrate-binding protein (argT, K10013): E. coli argT
  histidine transport system substrate-binding protein (hisJ, K10014): E. coli hisJ
  histidine transport system permease protein (hisM, K10015): E. coli hisM
  histidine transport system permease protein (hisQ, K10016): E. coli hisQ
  histidine transport system ATP-binding protein (hisP, K10017) [EC 7.4.2.1]: E. coli hisP
  octopine/nopaline transport system substrate-binding protein (occT, nocT, K10018)
  octopine/nopaline transport system permease protein (occM, nocM, K10019)
  octopine/nopaline transport system permease protein (occQ, nocQ, K10020)
  octopine/nopaline transport system ATP-binding protein (occP, nocP, K10021) [EC 7.4.2.1]
  arginine/ornithine transport system substrate-binding protein (aotJ, K10022)
  arginine/ornithine transport system permease protein (aotM, K10023)
  arginine/ornithine transport system permease protein (aotQ, K10024)
  arginine/ornithine transport system ATP-binding protein (aotP, K10025) [EC 7.4.2.1]
  glutamine transport system substrate-binding protein (glnH, K10036): E. coli glnH
  glutamine transport system permease protein (glnP, K10037): E. coli glnP
  glutamine transport system ATP-binding protein (glnQ, K10038) [EC 7.4.2.1]: E. coli glnQ
  aspartate/glutamate/glutamine transport system substrate-binding protein (peb1A, glnH, K10039)
  aspartate/glutamate/glutamine transport system permease protein (peb1B, glnP, K10040)
  aspartate/glutamate/glutamine transport system ATP-binding protein (peb1C, glnQ, K10041) [EC 7.4.2.1]
  nickel transport protein (cbiK, K10094)
  capsular polysaccharide transport system permease protein (kpsE, K10107)
  maltose/maltodextrin transport system substrate-binding protein (malE, K10108): E. coli malE
  maltose/maltodextrin transport system permease protein (malF, K10109): E. coli malF
  maltose/maltodextrin transport system permease protein (malG, K10110): E. coli malG
  multiple sugar transport system ATP-binding protein (malK, mtlK, K10111) [EC 7.5.2.-]: E. coli malK
  multiple sugar transport system ATP-binding protein (msmX, msmK, K10112) [EC 7.5.2.-]
  raffinose/stachyose/melibiose transport system substrate-binding protein (msmE, K10117)
  raffinose/stachyose/melibiose transport system permease protein (msmF, K10118)
  raffinose/stachyose/melibiose transport system permease protein (msmG, K10119)
  lactose/L-arabinose transport system substrate-binding protein (lacE, araN, K10188)
  lactose/L-arabinose transport system permease protein (lacF, araP, K10189)
  lactose/L-arabinose transport system permease protein (lacG, araQ, K10190)
  lactose/L-arabinose transport system ATP-binding protein (lacK, K10191)
  oligogalacturonide transport system substrate-binding protein (togB, K10192)
  oligogalacturonide transport system permease protein (togM, K10193)
  oligogalacturonide transport system permease protein (togN, K10194)
  oligogalacturonide transport system ATP-binding protein (togA, K10195)
  glucose/arabinose transport system substrate-binding protein (glcS, araS, K10196)
  glucose/arabinose transport system permease protein (glcT, araT, K10197)
  glucose/arabinose transport system permease protein (glcU, araU, K10198)
  glucose/arabinose transport system ATP-binding protein (glcV, araV, K10199)
  N-acetylglucosamine transport system substrate-binding protein (ngcE, K10200)
  N-acetylglucosamine transport system permease protein (ngcF, K10201)

The pathway described above: ABC transporters
KEGG reference pathway map02010
Class: Environmental Information Processing > Membrane transport

The ATP-binding cassette (ABC) transporters form one of the largest known protein families, and are widespread in bacteria, archaea, and eukaryotes. They couple ATP hydrolysis to active transport of a wide variety of substrates such as ions, sugars, lipids, sterols, peptides, proteins, and drugs. The structure of a prokaryotic ABC transporter usually consists of three components; typically two integral membrane proteins each having six transmembrane segments, two peripheral proteins that bind and hydrolyze ATP, and a periplasmic (or lipoprotein) substrate-binding protein. Many of the genes for the three components form operons as in fact observed in many bacterial and archaeal genomes. On the other hand, in a typical eukaryotic ABC transporter, the membrane spanning protein and the ATP-binding protein are fused, forming a multi-domain protein with the membrane-spanning domain (MSD) and the nucleotide-binding domain (NBD).
